Organism: Caulobacter vibrioides (strain NA1000 / CB15N) (Caulobacter crescentus)

Sub-pathway: 5-phospho-alpha-D-ribose 1-diphosphate from D-ribose 5-phosphate (route I)
Step 1 of 1: Ribose-phosphate pyrophosphokinase, gene prs (CCNA_00520), UniProt B8GZV1, EC 2.7.6.1
  D-ribose 5-phosphate + ATP = 5-phospho-alpha-D-ribose 1-diphosphate + AMP + H(+) [RHEA:15609]
  Cofactors: Mg(2+)
  Location: Cytoplasm
  Evidence for the pathway: by sequence model

Pathway: 5-phospho-alpha-D-ribose 1-diphosphate biosynthesis (metabolic intermediate biosynthesis) in Caulobacter vibrioides (strain NA1000 / CB15N) (Caulobacter crescentus).
